# SPAC3C7.04 regulon

Organism: Schizosaccharomyces pombe
Source: Gene Ontology annotations (PomBase)

Targets (2):
- SPOM_SPAC186.02C (SPAC186.02c), hydroxyacid dehydrogenase: target of RNA polymerase II cis-regulatory region sequence-specific DNA binding, high-throughput direct assay, PMID 40015273
- SPOM_SPNCRNA.96 (SPNCRNA.96), ncRNA: target of RNA polymerase II cis-regulatory region sequence-specific DNA binding, high-throughput direct assay, PMID 40015273

Regulator gene: transcription factor
